MNXR136388: tetra-mycolyl-hexaarabinose-synthesis

Reaction: Tetramycolyl hexaarabinoside (tdm1 + tdm3 + tre) (Mtb) + 2 H2O = alpha,alpha-trehalose + Trehalose dimycolate (alpha mycolate + methoxymycolate) + Trehalose dimycolate (alpha mycolate + ketomycolate)
Not balanced or not checked.
Compounds:
- Tetramycolyl hexaarabinoside (tdm1 + tdm3 + tre) (Mtb) (MNXM13011; biggM:tmha2)
- H2O (WATER; mnx:WATER), H2O, charge 0, SMILES [H]O[H]
- alpha,alpha-trehalose (MNXM1364185; chebi:16551), C12H22O11, charge 0, SMILES OC[C@H]1O[C@H](O[C@H]2O[C@H](CO)[C@@H](O)[C@H](O)[C@H]2O)[C@H](O)[C@@H](O)[C@@H]1O
- Trehalose dimycolate (alpha mycolate + methoxymycolate) (MNXM3107; biggM:tdm4)
- Trehalose dimycolate (alpha mycolate + ketomycolate) (MNXM4123; biggM:tdm3)

The same reaction in each source database:
- ModelSEED rxn10726 (tetra-mycolyl-hexaarabinose-synthesis; TMHAS2; trehalose dimycolate synthesis): TRHL + trehalose dimycolate (alpha mycolate+methoxymycolate) + trehalose dimycolate (alpha mycolate+ketomycolate) = 2 H2O + tetramycolyl hexaarabinoside (tdm1+tdm3+tre) (Mtb)
